A KEGG ortholog group

Name of this ortholog: translin
KEGG ortholog K07477
